N,N''-1,4-butanediylbis(N'-(3-isothiocyanatophenyl))thiourea
organism not stated, Comparative Toxicogenomics Database, MeSH C541384

Interactions in context:
- N,N''-1,4-butanediylbis(N'-(3-isothiocyanatophenyl))thiourea binds to and results in decreased activity of P2RY6 protein (PMID 24418705)
